Organism: Homo sapiens

Causal relations, from stimulus to outcome:
VAMP2 (Vesicle-associated membrane protein 2) [receptor] is a component of SNARE_complex (complex) [receptor].
  Evidence (PMID 30267828; Homo sapiens): The best-studied SNARE-complex is the one formed between three proteins, VAMP2/synaptobrevin-2, syntaxin-1, and SNAP-25, that mediate fast exocytosis in neuronal cells.

STX1A (Syntaxin-1A) [receptor] is a component of SNARE_complex (complex) [receptor].
  Evidence (PMID 30267828; Homo sapiens, neuron): The best-studied SNARE-complex is the one formed between three proteins, VAMP2/synaptobrevin-2, syntaxin-1, and SNAP-25, that mediate fast exocytosis in neuronal cells.

SNAP25 (Synaptosomal-associated protein 25) [receptor] is a component of SNARE_complex (complex) [receptor].
  Evidence (PMID 30267828; Homo sapiens, neuron): The best-studied SNARE-complex is the one formed between three proteins, VAMP2/synaptobrevin-2, syntaxin-1, and SNAP-25, that mediate fast exocytosis in neuronal cells.

SNCA (Alpha-synuclein) [extracellular] down-regulates the quantity of VAMP2 [receptor] by binding.
  Evidence (PMID 31110017; Homo sapiens, neuron): The normal function of the small presynaptic protein α-synuclein (α-syn) is of exceptional interest, not only in the context of neurodegeneration, but also as a cytosolic regulator of neurotransmission. we show that α-syn-VAMP2 interactions are necessary for α-syn-induced synaptic attenuation. Our data connect divergent views and suggest a unified model of α-syn function. the data indicate that α-syn–VAMP2 binding is essential for α-syn function and advocate an "interlocking model" where α-syn multimers on the SV surface interact with VAMP2 on adjacent SVs, helping to maintain physiologic SV clustering.

CACNA1A (Voltage-dependent P/Q-type calcium channel subunit alpha-1A) [receptor] up-regulates the quantity of calcium(2+) (small molecule) by relocalization.
  Evidence (PMID 30849329; Homo sapiens): Voltage-gated calcium channels mediate the influx of calcium in response to membrane depolarization in excitable cells. In presynaptic nerve terminals, this calcium influx triggers transmitter release for synaptic transmission. Several neurological and cardiac disorders are caused by pathogenic variants in genes encoding α1-subunits of voltage-gated calcium channels, including CACNA1A (MIM: 601011) (familial hemiplegic migraine [MIM: 141500], episodic ataxia [MIM: 108500], and epilepsy [MIM: 617106]),3, 4, 5 CACNA1C (MIM: 114205) (Timothy syndrome [MIM: 601005]),6, 7 CACNA1D (MIM: 114206) (primary aldosteronism, neurodevelopmental disorders [MIM: 615474]),8, 9 and CACNA1G (MIM: 604065) (spinocerebellar ataxia [MIM: 616795]).

ITPR1 (Inositol 1,4,5-trisphosphate-gated calcium channel ITPR1) [receptor] up-regulates the quantity of calcium(2+) (small molecule) by chemical modification.
  Evidence (PMID 24646566; Homo sapiens): The key event in activation of fluid secretion is an increase in intracellular [ca2+] ([ca2+]i) triggered by ip3-induced release of ca2+ from er via the ip3r. ip3rs determine the site of initiation and the pattern of [ca2+]i signal in the cell.

GPCR (protein family) [receptor] up-regulates the activity of GNAI1 by binding.
  Evidence (PMID 31160049; Homo sapiens): Here we systematically quantified ligand-induced interactions between 148 GPCRs and all 11 unique G alpha subunit C-termini. For each receptor, we probed chimeric G alpha subunit activation via a transforming growth factor-alpha (TGF alpha) shedding response in HEK293 cells lacking endogenous Gq/11- and G12/13- signaling.   We defined positive coupling if any member of the subfamily scored LogRAi ≥ -1 and negative coupling if all of the members scored LogRAi < -1 (Figure 3A-B). ROC analysis gives AUC = 0.78 (Figure S4A) when considering high-confidence known coupling data and suggested a threshold of LogRAi ≥ -1.0 for defining true couplings.   The score associated to this interaction has a LogRAi ≥ -1.0.

Cadherins (protein family: CDH16, CDH1, CDH2, CDH3, CDH5, CDH4, CDH6, CDH8, CDH11, CDH12, CDH13, CDH15, CDH17, CDH18, CDH24, CDH19, CDH23, CDH20, CDH22, CDH9, CDH7, CDH10) [receptor] up-regulates the activity of CTNNB1 by binding.
  Evidence (PMID 21255999; Homo sapiens): At its C-terminus, cadherin interacts with β-catenin, which dynamically associates with α-catenin, a direct binding partner of filamentous actin

DAPK1 (Death-associated protein kinase 1) down-regulates the activity of STX1A [receptor] by phosphorylation at Ser188 (IIMDSSIsKQALSEI).
  Evidence (PMID 12730201; Homo sapiens, HEK-293 cell, breast cancer cell line): Syntaxin-1A phosphorylation by DAP kinase or its S188D mutant, which mimics a state of complete phosphorylation, significantly decreases syntaxin binding to Munc18-1, a syntaxin-binding protein that regulates SNARE complex formation and is required for synaptic vesicle docking.

CSNK2A1 (Casein kinase II subunit alpha) up-regulates SNCA [extracellular] by phosphorylation at Ser87 (KTVEGAGsIAAATGF).
  Evidence (PMID 10617630; Homo sapiens, neuron): In vitro experiments and two-dimensional phosphopeptide mapping provided further evidence that serine 129 was phosphorylated by ck-1 and ck-2. Moreover, phosphorylation of serine 129 was reduced in vivo upon inhibition of ck-1 or ck-2. These data demonstrate that alpha-synuclein is constitutively phosphorylated within its c terminus and may indicate that the function of alpha-synuclein is regulated by phosphorylation/dephosphorylation.From these data we conclude that _-synuclein is predominantly phosphorylated at serine residue 129. However, a second serine at position 87 is also used for phosphorylation to some extent. together, these data may indicate that ck-1 and ck-2 are involved in the regulation of neuronal function and one may speculate that phosphorylation of _-synuclein could affect its binding to membranes.

CSNK2A1 up-regulates STX1A [receptor] by phosphorylation at Ser14 (ELRTAKDsDDDDDVA).
  Evidence (PMID 11846792; Homo sapiens): In this report, we show that syntaxin-1a is phosphorylated in vitro by cki on thr21. Casein kinase ii (ckii) has been shown previously to phosphorylate syntaxin-1a in vitro and we have identified ser14 as the ckii phosphorylation site. the phosphorylation of syntaxin-1a by ckii enhances its capacity to associate with synaptotagmin [21]. Therefore, phosphorylation of ser14 by ckii suggests an important role for this residue in regulating the interaction between syntaxin-1a and synaptotagmin

APBA1 (Amyloid-beta A4 precursor protein-binding family A member 1) up-regulates the activity of NRXN1 [receptor] by binding.
  Evidence (PMID 11036064; Chlorocebus aethiops, COS-7 cell): Mint1 and Mint2 Interact with the Cytoplasmic Domain of Neurexin I. The interaction of Mint1 with neurexins is mediated by its PDZ domains and allows the formation of mixed CASK-Mint complexes. Both CASK and Mint1 can bind directly to neurexins and to each other. Therefore, the assembly of various multimeric complexes could proceed as CASK could be indirectly recruited to neurexin-bound Mint1 and vice versa.

APBA1 up-regulates the activity of STXBP1 by binding.
  Evidence (PMID 9395480; Rattus norvegicus): Munc18-1 is a neuronal protein that interacts with syntaxin 1 and is required for synaptic vesicle exocytosis. We have now identified two Munc18-1-interacting proteins called Mint1 and Mint2 that may mediate the function of Munc18-1.

SV2A (Synaptic vesicle glycoprotein 2A) up-regulates the quantity of SYT1 by binding.
  Evidence (PMID 26903854; Homo sapiens, neuron): Recent studies have revealed that sybII and synaptotagmin-1 interact with other SV cargoes to ensure a high fidelity of retrieval. These cargoes are synaptophysin (for sybII) and SV2A (for synaptotagmin-1). SV2A Acts as an iTRAP to Direct Synaptotagmin-1 Retrieval to SVs.

STON2 (Stonin-2) up-regulates the quantity of SYT1 by binding.
  Evidence (PMID 26903854; Homo sapiens, neuron): the monomeric adaptor proteins AP180/CALM and stonin-2 are required for the efficient retrieval of synaptobrevin II (sybII) and synaptotagmin-1 respectively .Stonin-2 and AP-2 are also Required for Efficient Synaptotagmin-1 Retrieval. the monomeric adaptor proteins AP180/CALM and stonin-2 are required for the efficient retrieval of synaptobrevin II (sybII) and synaptotagmin-1 respectively.

STON2 up-regulates the quantity of VAMP2 [receptor] by binding.
  Evidence (PMID 26903854; Homo sapiens): the monomeric adaptor proteins AP180/CALM and stonin-2 are required for the efficient retrieval of synaptobrevin II (sybII) and synaptotagmin-1 respectively. Furthermore, recent studies have revealed that sybII and synaptotagmin-1 interact with other SV cargoes to ensure a high fidelity of retrieval.

SYBU (Syntabulin) up-regulates the activity of STX1A [receptor] by relocalization.
  Evidence (PMID 15459722; Homo sapiens, neuron): Conventional kinesin I heavy chain binds to syntabulin and associates with syntabulin-linked syntaxin vesicles in vivo. These findings suggest that syntabulin functions as a linker molecule that attaches syntaxin-cargo vesicles to kinesin I, enabling the transport of syntaxin-1 to neuronal processes.

SNX9 (Sorting nexin-9) up-regulates DNM1 by binding.
  Evidence (PMID 15703209; Homo sapiens, HeLa cell): Snx9 binds directly to bothdynamin-1 anddynamin-2. Moreover by stimulatingdynaminassembly, snx9 stimulatesdynamin's basal gtpase activity and potentiates assembly-stimulated gtpase activity on liposomes.

calcium(2+) (small molecule) up-regulates Synaptic_vesicle_exocytosis (phenotype) [extracellular] (indirect).
  Evidence (PMID 11988172; Homo sapiens, neuron): Ca(2+) influx through voltage-gated channels initiates the exocytotic fusion of synaptic vesicles to the plasma membrane.

calcium(2+) (small molecule) up-regulates the activity of SYT1 by chemical activation.
  Evidence (PMID 16679567; Homo sapiens): Because synaptotagmins bind SNAP-25 and Ca2+, SNAP-25 has also been linked to the Ca2+ dependence of exocytosis (42). One model suggests that synaptotagmin blocks full SNARE fusion pore formation by binding to t-SNAREs.This interaction prevents fusion from occurring in the absence of calcium. When Ca2+ is present, synaptotagmin releases the t-SNAREs so they can fully zipper with the v-SNARE, leading to fusion

calcium(2+) (small molecule) up-regulates the activity of CAMK2A by chemical activation.
  Evidence (PMID 15621017): It has been reported that Aβ can result in an increase in intracellular Ca2+, which in turn can activates CaMK.

SYT1 (Synaptotagmin-1) up-regulates the activity of SNAP25 [receptor] by binding; target in SNARE_complex.
  Evidence (PMID 16679567; Homo sapiens, neuron): Because synaptotagmins bind SNAP-25 and Ca2+, SNAP-25 has also been linked to the Ca2+ dependence of exocytosis (42). One model suggests that synaptotagmin blocks full SNARE fusion pore formation by binding to t-SNAREs.This interaction prevents fusion from occurring in the absence of calcium. When Ca2+ is present, synaptotagmin releases the t-SNAREs so they can fully zipper with the v-SNARE, leading to fusion

CTNNB1 (Catenin beta-1) up-regulates the activity of SCRIB by binding.
  Evidence (PMID 21255999; Homo sapiens, neuron): Cadherins mediate the localization of vesicles to presynaptic compartments through multiple mechanisms. Cadherin-bound β-catenin then recruits scribble (Scrib) which acts as a scaffold for the further recruitment of proteins that mediate the localization of SVs.

STXBP1 (Syntaxin-binding protein 1) up-regulates the activity of STX1A [receptor] by binding.
  Evidence (PMID 9395480; Rattus norvegicus): Munc18-1 is a neuronal protein that interacts with syntaxin 1 and is required for synaptic vesicle exocytosis. We have now identified two Munc18-1-interacting proteins called Mint1 and Mint2 that may mediate the function of Munc18-1.

GNAI1 (Guanine nucleotide-binding protein G(i) subunit alpha-1) down-regulates the activity of ADCY1 by binding.
  Evidence (PMID 15922020; Homo sapiens): Activation of receptors coupled to inhibitory G proteins (Galpha i/o) has opposing consequences for cyclic AMP accumulation and the activity of cyclic AMP-dependent protein kinase, depending on the duration of stimulation. Acute activation inhibits the activity of adenylate cyclase, thereby attenuating cyclic AMP accumulation; in contrast, persistent activation of Galpha i/o-coupled receptors produces a paradoxical enhancement of adenylate cyclase activity, thus increasing cyclic AMP accumulation when the action of the inhibitory receptor is terminated.

DNM1 (Dynamin-1) up-regulates Synaptic_vesicle_recycling (phenotype) (indirect).
  Evidence (PMID 10823955; Homo sapiens, neuron): The GTPase dynamin I is required for synaptic vesicle (SV) endocytosis. Our observation that dynamin binds to the SV protein synaptophysin in a Ca2+-dependent fashion suggested the possibility that a dynamin/synaptophysin complex functions in SV recycling.

DNM1 up-regulates the activity of SYP by binding.
  Evidence (PMID 10823955; Homo sapiens): The GTPase dynamin I is required for synaptic vesicle (SV) endocytosis. Our observation that dynamin binds to the SV protein synaptophysin in a Ca2+-dependent fashion suggested the possibility that a dynamin/synaptophysin complex functions in SV recycling.

SNARE_complex (complex: SNAP25, VAMP2, STX1A) [receptor] up-regulates Synaptic_vesicle_exocytosis (phenotype) [extracellular] (indirect).
  Evidence (PMID 30267828; Homo sapiens, neuron): The best-studied SNARE-complex is the one formed between three proteins, VAMP2/synaptobrevin-2, syntaxin-1, and SNAP-25, that mediate fast exocytosis in neuronal cells.

SYP (Synaptophysin) up-regulates the quantity of VAMP2 [receptor] by binding.
  Evidence (PMID 17331077; Homo sapiens): Synaptophysin I interacts with VAMP2 and controls its subcellular distribution. On the SV membrane, VAMP2 is engaged in a complex with synaptophysin I, which is mutually exclusive with the formation of fusogenic SNARE complexes. This model implicates synaptophysin I in escorting VAMP2 to the sites where exocytosis must take place exclusively after the arrival of the appropriate stimulus. We show that, at early stages along the secretory pathway, synaptophysin I directs sorting of VAMP2 to vesicles exhibiting limited availability for constitutive exocytosis.

SYP up-regulates Synaptic_vesicle_recycling (phenotype) (indirect).
  Evidence (PMID 33769286; Homo sapiens, neuron): This study reveals that Syp has a single physiological role in SV recycling, the accurate trafficking, and retrieval of SybII.

ADCY1 (Adenylate cyclase type 1) up-regulates 3',5'-cyclic AMP (small molecule) by chemical modification.
  Evidence (PMID 17251915; Homo sapiens): Typically Gas stimulates adenylyl cyclase and increases levels of cyclic amp (camp), whereas galfai inhibits adenylyl cyclase and lowers camp levels, and members of the galfaq family bind to and activate phospholipase c (plc), which cleaves phosphatidylinositol bisphosphate (pip2) into diacylglycerol and inositol triphosphate (ip3). The gbeta subunits and ggamma subunits function as a dimer to activate many molecules, including phospholipases, ion channels and lipid kinases.

SCRIB (Protein scribble homolog) up-regulates Synaptic_vesicle_exocytosis (phenotype) [extracellular] (indirect).
  Evidence (PMID 19458197; Homo sapiens, neuron): Our data supports a model by which scribble functions downstream of beta-catenin to cluster synaptic vesicles at developing synapses.

CAMK2A (Calcium/calmodulin-dependent protein kinase type II subunit alpha) up-regulates RIMS1 by phosphorylation at Ser242 (PSAPPDRsKGAEPSQ).
  Evidence (PMID 12871946; Homo sapiens, neuron, brain): Two serine residues in rim1 (ser-241 and ser-287) and one serine residue in rim2 (ser-335) were required for 14-3-3 binding. Incubation with ca2+/calmodulin-dependent protein kinase ii greatly stimulated the interaction of recombinant n-terminal rim but not the s241/287a mutant with 14-3-3,

3',5'-cyclic AMP (small molecule) up-regulates the activity of PKA (protein family) by chemical activation.
  Evidence (PMID 26687711; Homo sapiens): Inactive PKA exists as a holoenzyme, comprised of two regulatory (R) subunits and two catalytic subunits . In the presence of cAMP, the holoenzyme becomes active by binding two cAMP molecules cooperatively to each R subunit, resulting in a conformational change in the R subunits, thus releasing the two C subunits to phosphorylate downstream targets

RIMS1 (Regulating synaptic membrane exocytosis protein 1) up-regulates the activity of RAB3A by relocalization.
  Evidence (PMID 31679900; Homo sapiens, neuron): N-terminal interactions of RIMs with RAB3 and MUNC13 regulate DCV fusion. Through N-terminal interactions, RIMs position MUNC13 and recruit DCVs via RAB3, which is located on the vesicle

RIMS1 up-regulates the activity of UNC13B by relocalization.
  Evidence (PMID 31679900; Homo sapiens): N-terminal interactions of RIMs with RAB3 and MUNC13 regulate DCV fusion. Through N-terminal interactions, RIMs position MUNC13 and recruit DCVs via RAB3, which is located on the vesicle

UNC13B (Protein unc-13 homolog B) up-regulates the activity of SNARE_complex (complex) [receptor] by transcriptional regulation.
  Evidence (PMID 30267828; Homo sapiens, neuron): In neuronal exocytosis, Munc18-1 (aSM-protein) and Munc13-1/2 (similar to CATCHRs) arethe relevant proteins responsible for SNARE-complex formation. Munc18-1 associates with syntaxin-1 in its'closed' conformation, i.e. with the regulatory Habc-domain folded against the SNARE (H3-)-domain. Opening-up of syntaxin is catalyzed by the Mun-domainwithin Munc13-1/2 and allows assembly with the partnerSNARE SNAP-25 and possibly VAMP2.

PKA (protein family: PRKACA, PRKACG, PRKACB) down-regulates the activity of SYN1 by phosphorylation.
  Evidence (PMID 10571231; Homo sapiens, neuron): Synapsins are exclusively localized to synaptic vesicles, which they coat as peripheral membrane proteins; they probably constitute one of the most abundant neuronal PKA substrates. Our study reveals an unexpectedly dynamic state of synapsins in nerve terminals: any changes in PKA or CaM Kinase I activity will modulate the amount of synapsin on synaptic vesicles. PKA Activation Triggers Synapsin Dissociation

SYN1 (Synapsin-1) down-regulates Synaptic_vesicle_exocytosis (phenotype) [extracellular] (indirect).
  Evidence (PMID 33809712; Homo sapiens, neuron): Synapsins are a family of peripheral proteins that bind to the SV membrane. Synapsins Maintain the SV Reserve Pool. Synapsins serve as a key protein for maintaining SVs within this reserve pool, but the mechanism that allows synapsins to do this is unclear. This mechanism is likely to involve synapsins either cross-linking SVs, thereby anchoring SVs to each other, or creating a liquid phase that allows SVs to float within a synapsin droplet.

Genes: ADCY1, APBA1, CACNA1A, CAMK2A, CDH1, CDH10, CDH11, CDH12, CDH13, CDH15, CDH16, CDH17, CDH18, CDH19, CDH2, CDH20, CDH22, CDH23, CDH24, CDH3, CDH4, CDH5, CDH6, CDH7, CDH8, CDH9, CSNK2A1, CTNNB1, DAPK1, DNM1, GNAI1, ITPR1, NRXN1, PRKACA, PRKACB, PRKACG, RAB3A, RIMS1, SCRIB, SNAP25, SNCA, SNX9, STON2, STX1A, STXBP1, SV2A, SYBU, SYN1, SYP, SYT1, UNC13B, VAMP2

Pathway: Neurotransmitters release
SIGNOR pathway: SIGNOR-NR

Presynaptic active zones consist of a highly specialized network of proteins that acts in neurotransmitter release. The key function of the active zone is to organize the fusion process that is mediated by SNARE proteins and triggered by calcium to render it highly temporally and spatially precise.